Drug: Fasobegron (INN)
KEGG drug D09344

Properties:
Formula: C24H24ClNO4
Exact mass: 425.1394
Mol weight: 425.90

Efficacy:
beta3-Adrenergic receptor agonist

Targets:
ADRB3

Pathways of the targets:
Neuroactive ligand-receptor interaction (hsa04080)

Interactions:
Drug interaction

Class:
Cardiovascular agent
DG01456  Adrenergic receptor agonist
DG01455  beta-Adrenergic receptor agonist
DG01453  beta3-Adrenergic receptor agonist

Classification:
Drug groups > Cardiovascular agent > DG01456  Adrenergic receptor agonist > DG01455  beta-Adrenergic receptor agonist > DG01453  beta3-Adrenergic receptor agonist
Target-based classification of drugs > G Protein-coupled receptors > Rhodopsin family > Adrenaline > ADRB3

Cross-references:
CAS: 643094-49-9
PubChem: 96026024
LigandBox: D09344
